2 reactions in ModelSEED biochemistry, ordered through shared intermediates.

1. Phosphate + Acetyl-CoA <=> CoA + Acetylphosphate
  acetyl-CoA:phosphate acetyltransferase, rxn00173; EC 2.3.1.8; dG'0 2.9 +/- 0.2 kcal/mol (openTECR)
2. ATP + Acetate <=> ADP + Acetylphosphate
  ATP:acetate phosphotransferase, rxn00225; EC 2.7.2.1, 2.7.2.15; dG'0 3.2 +/- 0.4 kcal/mol (openTECR)

These steps belong to the MetaCyc pathway acetate and ATP formation from acetyl-CoA I.
Classes: pyruvate fermentation to lactate; Pyruvate Fermentation to Acetate; Gallate Degradation; Fermentation to Propanoate; Fermentation to Butanoate; Fermentation to Lactate; Pyruvate Fermentation to Ehanol; L-lysine Degradation; L-arginine Degradation; Fermentation to Acetate; Purine Nucleotide Degradation; Anaerobic Respiration; Fermentation of Pyruvate; Fermentation to Short-Chain Fatty Acids; Fermentation to Alcohols; Sugar Alcohol Degradation; Nucleoside and Nucleotide Degradation; ; Amine and Polyamine Degradation; ; Sugar Derivative Degradation; Carboxylate Degradation; Proteinogenic Amino Acid Degradation; Amino Acid Degradation; Generation of Precursor Metabolite and Energy; Secondary Metabolite Degradation; Aromatic Compound Degradation; Degradation/Utilization/Assimilation
Contained in: pyruvate fermentation to acetate II; pyruvate fermentation to acetate IV; superpathway of acetate utilization and formation; pyruvate fermentation to acetate I; pyruvate fermentation to acetate VII; pyruvate fermentation to acetate and lactate I; pyruvate fermentation to acetate and lactate II; acetylene degradation; ethanolamine utilization; acetyl-CoA fermentation to butanoate II; methanogenesis from acetate; superpathway of Clostridium acetobutylicum acidogenic fermentation